Oxazepam
Mus musculus, Comparative Toxicogenomics Database, MeSH D010076

Oxazepam results in increased expression of mRNA:
- Ces1d, Cyp2b10, Cyp4a10, Cyp4a14, Gadd45b, Igfbp1, Lzts2, Maf, Map3k7, St6gal1, Tnfaip2 (PMID 12727805)
- Cdkn1a, Maff (PMID 15618236)

Oxazepam results in decreased expression of mRNA:
- Cish, Egfr, Egr1, Inhba, Junb, Tsc22d1 (PMID 15618236)
- Arf2, Cidea, Cyp2c40, Sprr2a2, Tff1 (PMID 12727805)

Oxazepam results in increased expression of protein:
- Cyp2b10, Gadd45b, Igfbp1, Tnfaip2 (PMID 12727805)

Oxazepam results in decreased expression of protein:
- Egfr (PMID 15618236)
- Ppara (PMID 12727805)
- Tsc22d1 (PMID 17533171)

Oxazepam results in increased activity of protein:
- Nfe2l2 (PMID 30114225)
- Nr1i3 (PMID 30203046)

Oxazepam results in increased mutagenesis of gene:
- Ctnnb1 (PMID 10467420)

Oxazepam results in decreased activity of protein:
- Stat5b (PMID 30114225)
